Curated chemical-gene interactions, Comparative Toxicogenomics Database
Organism: Saimiri

Effects on cell and tissue processes:
- the compound results in decreased regulation of blood pressure, in Cardiovascular System (PMID 4988497)

Compound: Chlorpromazine (MeSH D002746)
